Possible Homo sapiens genes, matched automatically to the figure's text: MTOR, CHM, IGF1

Caption: Role of mTOR-dependent processes in NMJ alteration upon aging. (A) Importance of protein synthesis and autophagy in the pre- and post-synaptic compartments of NMJs. (B) Age-dependent changes in NMJ morphology, showing post-synaptic changes (e.g. fragmentation, denervation) and compensatory changes in the pre-synaptic region (e.g., sprouting, poly-innervation). Scale bar, 10 μm. (C) Pathomechanisms involved in NMJ deterioration in aged muscle, and associated with (m)TOR deregulation. Primary destabilization of the post-synaptic compartment likely involves autophagy blockade and defective turnover in synaptic proteins. Changes in neural transmission, including increase in quantal content (QC) may be an attempt to compensate for post-synaptic decline and may in turn further aggravate NMJ deterioration. Decline of the post-synaptic compartment and retrograde feedback from muscle onto motor neuron may lead to the degeneration of the motor axon (dying back process). Exercise, IGF1, rapamycin and caloric restriction (CR) may limit age-related NMJ deterioration by modulating autophagy and/or (m)TOR-associated complexes. Red lines indicate inhibition; Green arrows represent activation; blue arrows show the beneficial effect of treatments.
Paper: The TOR Pathway at the Neuromuscular Junction: More Than a Metabolic Player?. Perrine Castets, et al. Front Mol Neurosci. 2020;13:162. PMC7485269, F4
Pathway figure: Role of mTOR-dependent processes in NMJ alteration upon aging
